Mapk1 (MGI:MGI:1346858)
GO-CAM causal activity model. Organism: Mus musculus.

Annotated activities:
- Mapk1 has MAP kinase activity [direct assay, mutant phenotype: PMID 12223545, PMID 26375174]
- Mapk1 has MAP kinase activity; occurs in immature alpha-beta T cell [direct assay: PMID 9064344]
- Mapk1 has MAP kinase activity; occurs in B cell [direct assay: PMID 9254656]
- Mapk1 has kinase activity [direct assay: PMID 15284227]
- Mapk1 acts causally upstream of or within cytosine metabolic process [direct assay: PMID 15284227]
- Mapk1 acts causally upstream of or within response to exogenous dsRNA (occurs in macrophage) [direct assay: PMID 12872135]
- Mapk1 acts causally upstream of or within outer ear morphogenesis [genetic interaction: PMID 18952847]
- Mapk1 acts causally upstream of or within negative regulation of cell differentiation [genetic interaction: PMID 14970190]
- Mapk1 acts causally upstream of or within regulation of intracellular pH [mutant phenotype: PMID 26375174]
- Mapk1 acts causally upstream of or within thyroid gland development [genetic interaction: PMID 18952847]
- Mapk1 acts causally upstream of or within lipopolysaccharide-mediated signaling pathway (occurs in macrophage) [direct assay: PMID 12872135]
- Mapk1 acts causally upstream of or within T cell receptor signaling pathway (occurs in immature alpha-beta T cell) [direct assay: PMID 9064344]
- Mapk1 acts causally upstream of or within B cell receptor signaling pathway (occurs in B cell) [direct assay: PMID 9254656]
- Mapk1 acts causally upstream of or within MAPK cascade (occurs in B cell) [direct assay: PMID 9254656]
- Mapk1 acts causally upstream of or within face development [mutant phenotype: PMID 18952847]
- Mapk1 acts causally upstream of or within lung morphogenesis [genetic interaction: PMID 25100655]
- Mapk1 acts causally upstream of or within trachea formation [genetic interaction: PMID 25100655]
- Mapk1 acts causally upstream of or within peptidyl-serine phosphorylation [direct assay: PMID 18084034]
- Mapk1 acts causally upstream of or within cellular response to tumor necrosis factor [genetic interaction: PMID 24349514]
- Mapk1 acts causally upstream of or within regulation of ossification [genetic interaction: PMID 20053668]
- Mapk1 acts causally upstream of or within MAPK cascade [direct assay: PMID 8626447]
- Mapk1 acts causally upstream of or within mammary gland epithelial cell proliferation (acts on population of mammary gland epithelial cell) [direct assay: PMID 18604197]
- Mapk1 acts causally upstream of or within long-term synaptic potentiation [genetic interaction: PMID 20661302]
- Mapk1 acts causally upstream of or within Bergmann glial cell differentiation [genetic interaction: PMID 24431450]
- Mapk1 acts causally upstream of or within heart development [mutant phenotype: PMID 18952847]
- Mapk1 acts causally upstream of or within protein phosphorylation [direct assay: PMID 18378670]
- Mapk1 acts causally upstream of or within neural crest cell development [genetic interaction: PMID 18952847]
- Mapk1 acts causally upstream of or within ERK1 and ERK2 cascade [genetic interaction: PMID 19047410]
- Mapk1 acts causally upstream of or within animal organ morphogenesis [direct assay: PMID 11684667]
- Mapk1 acts causally upstream of or within cardiac neural crest cell development involved in heart development [genetic interaction: PMID 18952847]
- Mapk1 acts causally upstream of or within response to lipopolysaccharide (occurs in macrophage) [direct assay: PMID 12872135]
- Mapk1 acts causally upstream of or within labyrinthine layer blood vessel development (results in development of extraembryonic component) [mutant phenotype: PMID 14622137]
- Mapk1 acts causally upstream of or within thymus development [genetic interaction: PMID 18952847]
- Mapk1 acts causally upstream of or within DNA damage response [direct assay: PMID 15383658]
- Mapk1 acts causally upstream of or within MAPK cascade (occurs in immature alpha-beta T cell) [direct assay: PMID 9064344]
- Mapk1 has phosphotyrosine residue binding [mutant phenotype: PMID 14636584]
- Mapk1 has protein binding; input Metap2 [physical interaction: PMID 15544353]
- Mapk1 has protein binding; input Dusp6 [physical interaction: PMID 15284227]
- Mapk1 has protein binding [physical interaction: PMID 15537391, PMID 18590835]
- Mapk1 has protein binding; input Cmtm3; occurs in B cell [physical interaction: PMID 15196959]
- Mapk1 has protein binding; input Dlg1 [physical interaction: PMID 17187070]
- Mapk1 has protein kinase activity; input Stat1 [direct assay: PMID 18378670]
- Mapk1 has protein kinase activity [direct assay: PMID 14744933]
- Mapk1 has protein serine/threonine kinase activity [sequence orthology: GO_REF:0000008]
Other statements:
- Mapk1 (located in cytoplasm) [direct assay: PMID 12925581]
- Mapk1 (located in cytosol (part of heart)) [direct assay: PMID 11884367]
- Mapk1 (located in cytosol) [direct assay: PMID 22451653]
- Mapk1 (located in mitochondrion (part of heart)) [direct assay: PMID 11884367]
- Mapk1 (located in nucleus) [direct assay: PMID 11726647]